Nortriptyline Predicted Metabolism Pathway (SMP0174718, PW176396)

Organism: Homo sapiens
Category: Metabolic

Summary
Metabolites of Nortriptyline are predicted with biotransformer.

Proteins
Cytochrome P450 3A4 (CYP3A4, P08684)

Compounds and other labels in the diagram
Liver; Nortriptyline

References
PMID 35536252, PMID 11181494, PMID 3460094, PMID 3267210